Pathway figure: mRNA-lncRNA co-expression network (A) mRNA-lncRNA co-expression network
Paper: Identification of Key Genes for Alcoholic Hepatitis Using Integrated Network Analysis of Differential lncRNA and Gene Expression. Bihuan Hu, et al. Int J Mol Sci. 2025 Jul;26(13). PMC12250007, F4
Automatic matches of the figure's words to Homo sapiens gene names (unchecked): HLA-F-AS1, MFSD6, TNFRSF21, CDH6, FBLIM1, SOX9-AS1, C12orf75, SYT13, DCDC2, ELOVL7, COLCA1, KRT23, PMEPA1, GUSBP11, KRT7, ANXA4, USH1C, FKBP10, CERCAM, TUG1, SFXN3, PROM1, EPCAM, KRT19, LINC00665, ITPR3, OSBPL3, LAMC2, STK39, ZNF37BP, ZNF528-AS1, ITGB4, TSPAN15, ITGA3, AQP1, CLIC6, DBN1, DDR1, SLC34A2, SEZ6L2, SI, KRT2

Caption: mRNA-lncRNA co-expression network (A) mRNA-lncRNA co-expression network. (B) mRNA-lncRNA co-expression pathways of hub genes. Circular nodes represent mRNA, triangular nodes represent lncRNA, and arrow nodes represent pathways
